SynGO synapse annotation of Syt3
GO-CAM causal activity model. Organism: Rattus norvegicus.
Rationale: Butz et al report in this paper enrichment of synaptotagmin-3 in synaptic plasma membranes. The authors generate a specific antibody and verify it by using overexpressed synaptotagmin-3 in COS cells and brain material from a syt-3 KO mouse (stated as unpublished). Immunoblotting of fractions from rat brain subfractionation shows no enrichment of synaptogmin-3 (though remaining detectable) in synaptic vesicle fractions. In contrast, the protein is highly enriched in the synaptic membrane fraction. Additionally, in order to test whether synaptotagmin-3 is a SV protein, the authors immunoblot ([125]I-secondary-antibody-detection) synaptosomes, crude SV fraction and CPG-isolated SVs for a set of vesicular proteins and observe decrease in synaptotagmin-3 signal in CPG-SVs compared to that of the other SV marker proteins. Furthermore, synaptic vesicle immunoisolation via anti-synaptotagmin-1 or anti-synaptobrevin 2 antibodies and immunodetection as mentioned above reveals no signal for synaptotagmin-3 in the immunoisolates. This data suggests that synaptotagmin-3 is not on synaptic vesicles, but rather localized to synaptic plasma membranes. This finding is consistent with data from Takamori et al (Cell, 2006). 6/2/2018 Pim - Based on the known transmembrane topology of the protein, the "integral component of ... membrane" term was chosen.. Experimental description: Experimental procedures: Subcellular Fractionations-Rat brain homogenates were subfractionated into crude synaptic vesicles, mitochondria, myelin, and synaptic plasma membranes by the method of Jones and Matus (27)
Gene products: Syt3

Annotated activities:
1. activity of Syt3 [cell fractionation, immunodetection assay, microscopy, qualitative western immunoblotting, radioimmunoassay: PMID 10373432]
   occurs in: synaptic membrane (part of brain) [PMID 10373432]

2. activity of Syt3 [cell fractionation, immunodetection assay, microscopy, qualitative western immunoblotting, radioimmunoassay: PMID 10373432]
   occurs in: synaptic membrane (part of retina) [PMID 10373432]